MFS transporter, DHA1 family, 2-module integral membrane pump EmrD
KEGG ortholog K08154
Symbol: emrD

Functional classification:
  KEGG Orthology (KO) > Brite Hierarchies > Protein families: signaling and cellular processes > Transporters
  Transporters > Major facilitator superfamily (MFS) > Drug transporters > Drug:H+ antiporter-1 (12 spanner) (DHA1) family

Genes in model organisms:
  Escherichia coli K-12 MG1655: emrD

Cross-references:
  COG: COG2814
  TC: 2.A.1.2.9

References:
  Naroditskaya V et al. An E. coli gene emrD is involved in adaptation to low energy shock. Biochem Biophys Res Commun 196:803-9 (1993) PMID:8240355
